MNXR180081: Phosphatidate phosphatase

Reaction: L-PHOSPHATIDATE + H2O = 1,2-Diacyl-sn-glycerol + phosphate
Mass and charge balanced.
EC numbers: 3.1.3.4 (phosphatidate phosphatase)

The same reaction in each source database:
- ModelSEED rxn32013 (Phosphatidate phosphatase; rxn514_c): H2O + L-PHOSPHATIDATE = Phosphate + 1,2-Diacyl-sn-glycerol
